# Tyrosine metabolism
KEGG reference pathway map00350
Class: Metabolism > Amino acid metabolism

Tyrosine degradation, tyrosine => homogentisate (module M00044)
1) L-Tyrosine => 3-(4-Hydroxyphenyl)pyruvate. Reaction R00734: L-Tyrosine + 2-Oxoglutarate <=> 3-(4-Hydroxyphenyl)pyruvate + L-Glutamate [EC 2.6.1.1, 2.6.1.5, 2.6.1.57, 2.6.1.9]. Catalysed by aspartate aminotransferase, chloroplastic (ASP5, K00811); aspartate aminotransferase (aspB, K00812); aspartate aminotransferase (aspC, K00813); tyrosine aminotransferase (TAT, K00815); histidinol-phosphate aminotransferase (hisC, K00817); aromatic-amino-acid transaminase (tyrB, K00832); aromatic amino acid aminotransferase I / 2-aminoadipate transaminase (ARO8, K00838); aromatic amino acid aminotransferase II (ARO9, K05821); aspartate aminotransferase (yhdR, K11358); aspartate aminotransferase, cytoplasmic (GOT1, AAT2, K14454); aspartate aminotransferase, mitochondrial (GOT2, K14455); bifunctional aspartate aminotransferase and glutamate/aspartate-prephenate aminotransferase (PAT, AAT, K15849). Genes: human TAT, GOT1L1, GOT1, GOT2; budding yeast HIS5, ARO8, ARO9, AAT2, AAT1; Arabidopsis ASP5, TAT3, AT4G23590, AT4G28410, AT4G28420, AT5G36160, TAT7, HISN6B, HPA1, ASP4, ASP3, ASP2, ASP1, AAT; E. coli aspC, hisC, tyrB. Alternatively: Reaction R00729: L-Tyrosine + H2O + Oxygen <=> 3-(4-Hydroxyphenyl)pyruvate + Ammonia + Hydrogen peroxide [EC 1.4.3.2]. Catalysed by L-amino-acid oxidase (IL4I1, K03334). Genes: human IL4I1.
2) 3-(4-Hydroxyphenyl)pyruvate => Homogentisate. Reaction R02521: 3-(4-Hydroxyphenyl)pyruvate + Oxygen <=> Homogentisate + CO2 [EC 1.13.11.27]. Catalysed by 4-hydroxyphenylpyruvate dioxygenase (HPD, hppD, K00457). Genes: human HPD; Arabidopsis PDS1.
3) Homogentisate => 4-Maleylacetoacetate. Reaction R02519: Homogentisate + Oxygen <=> 4-Maleylacetoacetate [EC 1.13.11.5]. Catalysed by homogentisate 1,2-dioxygenase (HGD, hmgA, K00451). Genes: human HGD; Arabidopsis HGO.
4) Reaction R03181: 4-Maleylacetoacetate <=> 4-Fumarylacetoacetate [EC 5.2.1.2]. Catalysed by maleylacetoacetate isomerase (maiA, GSTZ1, K01800). Genes: human GSTZ1; Arabidopsis GSTZ2, GSTZ1.
5) 4-Fumarylacetoacetate => Acetoacetate + Fumarate. Reaction R01364: Acetoacetate + Fumarate <=> 4-Fumarylacetoacetate + H2O [EC 3.7.1.2]. Catalysed by fumarylacetoacetase (FAH, fahA, K01555); fumarylacetoacetate (FAA) hydrolase (faaH, K16171). Genes: human FAH; Arabidopsis AT1G12050.

Homoprotocatechuate degradation, homoprotocatechuate => 2-oxohept-3-enedioate (module M00533)
1) 3,4-Dihydroxyphenylacetate <=> 2-Hydroxy-5-carboxymethylmuconate semialdehyde. Reaction R03303: 3,4-Dihydroxyphenylacetate + Oxygen <=> 2-Hydroxy-5-carboxymethylmuconate semialdehyde [EC 1.13.11.15]. Catalysed by 3,4-dihydroxyphenylacetate 2,3-dioxygenase (hpaD, hpcB, K00455).
2) 2-Hydroxy-5-carboxymethylmuconate semialdehyde <=> 5-Carboxymethyl-2-hydroxymuconate. Reaction R04418: 2-Hydroxy-5-carboxymethylmuconate semialdehyde + NAD+ + H2O <=> 5-Carboxymethyl-2-hydroxymuconate + NADH + H+ [EC 1.1.1.312, 1.2.1.60]. Catalysed by 5-carboxymethyl-2-hydroxymuconic-semialdehyde dehydrogenase (hpaE, hpcC, K00151); 2-hydroxy-4-carboxymuconate semialdehyde hemiacetal dehydrogenase (ligC, K10219).
3) Reaction R04379: 5-Carboxymethyl-2-hydroxymuconate <=> 5-Carboxy-2-oxohept-3-enedioate [EC 5.3.3.10]. Catalysed by 5-carboxymethyl-2-hydroxymuconate isomerase (hpaF, hpcD, K01826).
4) 5-Carboxy-2-oxohept-3-enedioate => 2-Hydroxyhepta-2,4-dienedioate. Reaction R04380: 5-Carboxy-2-oxohept-3-enedioate <=> 2-Hydroxyhepta-2,4-dienedioate + CO2 [EC 4.1.1.68]. Catalysed by 5-oxopent-3-ene-1,2,5-tricarboxylate decarboxylase / 2-hydroxyhepta-2,4-diene-1,7-dioate isomerase (hpaG, K05921).
5) 2-Hydroxyhepta-2,4-dienedioate <=> 2-Oxohept-3-enedioate. Reaction R04134: 2-Oxohept-3-enedioate <=> 2-Hydroxyhepta-2,4-dienedioate [EC 5.3.3.-]. Catalysed by 5-oxopent-3-ene-1,2,5-tricarboxylate decarboxylase / 2-hydroxyhepta-2,4-diene-1,7-dioate isomerase (hpaG, K05921).

Thyroid hormone biosynthesis, tyrosine => triiodothyronine/thyroxine (module M00043)
1) L-Tyrosine => 3-Iodo-L-tyrosine. Reaction R03539: Hydroiodic acid + 3-Iodo-L-tyrosine <=> Iodine + L-Tyrosine [EC 1.11.1.8]. Catalysed by thyroid peroxidase (TPO, K00431). Genes: human TPO.
2) 3-Iodo-L-tyrosine => 3,5-Diiodo-L-tyrosine. Reaction R03973: Hydroiodic acid + 3,5-Diiodo-L-tyrosine <=> 3-Iodo-L-tyrosine + Iodine [EC 1.11.1.8]. Catalysed by thyroid peroxidase (TPO, K00431). Genes: human TPO.
3) 3,5-Diiodo-L-tyrosine => Triiodothyronine. Reaction R03953: 3-Iodo-L-tyrosine + 3,5-Diiodo-L-tyrosine + Hydrogen peroxide <=> Triiodothyronine + Dehydroalanine + 2 H2O [EC 1.11.1.8]. Catalysed by thyroid peroxidase (TPO, K00431). Genes: human TPO.
4) From the product of step 2: 3,5-Diiodo-L-tyrosine => Thyroxine. Reaction R03208: 2 3,5-Diiodo-L-tyrosine + Hydrogen peroxide <=> Thyroxine + Dehydroalanine + 2 H2O [EC 1.11.1.8]. Catalysed by thyroid peroxidase (TPO, K00431). Genes: human TPO.

Catecholamine biosynthesis, tyrosine => dopamine => noradrenaline => adrenaline (module M00042)
1) L-Tyrosine => 3,4-Dihydroxy-L-phenylalanine. Reaction R00731: L-Tyrosine + Oxygen <=> 3,4-Dihydroxy-L-phenylalanine + H2O [EC 1.14.18.1]. Catalysed by tyrosinase (TYR, K00505). Genes: human TYR. Alternatively: Reaction R01815: Tetrahydrobiopterin + L-Tyrosine + Oxygen <=> 3,4-Dihydroxy-L-phenylalanine + Dihydrobiopterin + H2O [EC 1.14.16.2]. Catalysed by tyrosine 3-monooxygenase (TH, K00501). Genes: human TH.
2) 3,4-Dihydroxy-L-phenylalanine => Dopamine. Reaction R02080: 3,4-Dihydroxy-L-phenylalanine <=> Dopamine + CO2 [EC 4.1.1.25, 4.1.1.28]. Catalysed by tyrosine decarboxylase (TYDC, K01592); aromatic-L-amino-acid/L-tryptophan decarboxylase (DDC, TDC, K01593). Genes: human DDC; Arabidopsis TYRDC, AAS.
3) Dopamine => L-Noradrenaline. Reaction R02535: Dopamine + 2 Ascorbate + Oxygen <=> L-Noradrenaline + 2 Monodehydroascorbate + H2O [EC 1.14.17.1]. Catalysed by dopamine beta-monooxygenase (DBH, K00503). Genes: human DBH.
4) L-Noradrenaline => L-Adrenaline. Reaction R02533: S-Adenosyl-L-methionine + L-Noradrenaline <=> S-Adenosyl-L-homocysteine + L-Adrenaline [EC 2.1.1.28]. Catalysed by phenylethanolamine N-methyltransferase (PNMT, K00553). Genes: human PNMT.

Further reactions
L-Tyrosine => 3,4-Dihydroxy-L-phenylalanine. Reaction R00031: Oxygen + 2 L-Tyrosine <=> 2 3,4-Dihydroxy-L-phenylalanine [EC 1.10.3.1, 1.14.18.1]. Catalysed by polyphenol oxidase (K00422).
3,4-Dihydroxy-L-phenylalanine => Dopaquinone. Reaction R00045: Oxygen + 2 3,4-Dihydroxy-L-phenylalanine <=> 2 Dopaquinone + 2 H2O [EC 1.10.3.1, 1.14.18.1]. Catalysed by polyphenol oxidase (K00422).
Reaction R02962: Dopaquinone <=> 2-Carboxy-2,3-dihydro-5,6-dihydroxyindole. Non-enzymatic.
2-Carboxy-2,3-dihydro-5,6-dihydroxyindole + Dopaquinone => L-Dopachrome + 3,4-Dihydroxy-L-phenylalanine. Reaction R03672: L-Dopachrome + 3,4-Dihydroxy-L-phenylalanine <=> 2-Carboxy-2,3-dihydro-5,6-dihydroxyindole + Dopaquinone. Non-enzymatic.
3,4-Dihydroxy-L-phenylalanine => 4-(L-Alanin-3-yl)-2-hydroxy-cis,cis-muconate 6-semialdehyde. Reaction R02075: 3,4-Dihydroxy-L-phenylalanine + Oxygen <=> 4-(L-Alanin-3-yl)-2-hydroxy-cis,cis-muconate 6-semialdehyde [EC 1.13.11.29]. Enzyme: stizolobate synthase.
4-(L-Alanin-3-yl)-2-hydroxy-cis,cis-muconate 6-semialdehyde => Stizolobate. Reaction R04598: Stizolobate + NADH + H+ <=> 4-(L-Alanin-3-yl)-2-hydroxy-cis,cis-muconate 6-semialdehyde + NAD+ [EC 1.13.11.29]. Enzyme: stizolobate synthase.
4-(L-Alanin-3-yl)-2-hydroxy-cis,cis-muconate 6-semialdehyde => Stizolobate. Reaction R04599: Stizolobate + NADPH + H+ <=> 4-(L-Alanin-3-yl)-2-hydroxy-cis,cis-muconate 6-semialdehyde + NADP+ [EC 1.13.11.29]. Enzyme: stizolobate synthase.
3,4-Dihydroxy-L-phenylalanine => 5-(L-Alanin-3-yl)-2-hydroxy-cis,cis-muconate 6-semialdehyde. Reaction R02076: 3,4-Dihydroxy-L-phenylalanine + Oxygen <=> 5-(L-Alanin-3-yl)-2-hydroxy-cis,cis-muconate 6-semialdehyde [EC 1.13.11.30]. Enzyme: stizolobinate synthase.
5-(L-Alanin-3-yl)-2-hydroxy-cis,cis-muconate 6-semialdehyde => Stizolobinate. Reaction R04600: Stizolobinate + NADH + H+ <=> 5-(L-Alanin-3-yl)-2-hydroxy-cis,cis-muconate 6-semialdehyde + NAD+ [EC 1.13.11.30]. Enzyme: stizolobinate synthase.
5-(L-Alanin-3-yl)-2-hydroxy-cis,cis-muconate 6-semialdehyde => Stizolobinate. Reaction R04601: Stizolobinate + NADPH + H+ <=> 5-(L-Alanin-3-yl)-2-hydroxy-cis,cis-muconate 6-semialdehyde + NADP+ [EC 1.13.11.30]. Enzyme: stizolobinate synthase.
3,4-Dihydroxy-L-phenylalanine <=> 3-(3,4-Dihydroxyphenyl)pyruvate. Reaction R02077: 3,4-Dihydroxy-L-phenylalanine + 2-Oxoglutarate <=> 3-(3,4-Dihydroxyphenyl)pyruvate + L-Glutamate [EC 2.6.1.49]. Enzyme: dihydroxyphenylalanine transaminase.
3-(3,4-Dihydroxyphenyl)pyruvate => (R)-3-(3,4-Dihydroxyphenyl)lactate. Reaction R03373: (R)-3-(3,4-Dihydroxyphenyl)lactate + NAD+ <=> 3-(3,4-Dihydroxyphenyl)pyruvate + NADH + H+ [EC 1.1.1.237]. Catalysed by hydroxyphenylpyruvate reductase (HPPR, K18606).
(R)-3-(3,4-Dihydroxyphenyl)lactate => Rosmarinate. Reaction R03374: Caffeoyl-CoA + (R)-3-(3,4-Dihydroxyphenyl)lactate <=> CoA + Rosmarinate [EC 2.3.1.140]. Catalysed by rosmarinate synthase (RAS, K21425).
3-(3,4-Dihydroxyphenyl)pyruvate => (R)-3-(3,4-Dihydroxyphenyl)lactate. Reaction R12252: (R)-3-(3,4-Dihydroxyphenyl)lactate + NADP+ <=> 3-(3,4-Dihydroxyphenyl)pyruvate + NADPH + H+ [EC 1.1.1.237]. Catalysed by hydroxyphenylpyruvate reductase (HPPR, K18606).
3,4-Dihydroxy-L-phenylalanine => 3,4-Dihydroxyphenylpropanoate. Reaction R08846: 3,4-Dihydroxy-L-phenylalanine + NADH + H+ <=> 3,4-Dihydroxyphenylpropanoate + NAD+ + Ammonia [EC 4.3.1.22]. Enzyme: 3,4-dihydroxyphenylalanine reductive deaminase.
Reaction R08847: 3,4-Dihydroxyphenylpropanoate <=> (R)-3-(3,4-Dihydroxyphenyl)lactate.
3,4-Dihydroxy-L-phenylalanine <=> 3-(3,4-Dihydroxyphenyl)pyruvate. Reaction R08920: 2 3,4-Dihydroxy-L-phenylalanine + Oxygen <=> 2 3-(3,4-Dihydroxyphenyl)pyruvate + 2 Ammonia [EC 1.13.12.15]. Enzyme: 3,4-dihydroxyphenylalanine oxidative deaminase.
3,4-Dihydroxy-L-phenylalanine => 3,4-Dihydroxyphenylacetaldehyde. Reaction R11916: 3,4-Dihydroxy-L-phenylalanine + Oxygen + H2O <=> 3,4-Dihydroxyphenylacetaldehyde + CO2 + Ammonia + Hydrogen peroxide [EC 4.1.1.107]. Catalysed by 3,4-dihydroxyphenylacetaldehyde synthase (K01618).
3,4-Dihydroxyphenylacetaldehyde => 3,4-Dihydroxyphenylacetate. Reaction R03300: 3,4-Dihydroxyphenylacetaldehyde + NAD+ + H2O <=> 3,4-Dihydroxyphenylacetate + NADH + H+ [EC 1.2.1.29, 1.2.1.39, 1.2.1.5]. Catalysed by aldehyde dehydrogenase (NAD(P)+) (ALDH3, K00129); phenylacetaldehyde dehydrogenase (feaB, tynC, K00146). Genes: human ALDH3A1, ALDH1A3, ALDH3B1, ALDH3B2; E. coli feaB.
3,4-Dihydroxyphenylacetate => Homovanillate. Reaction R03304: S-Adenosyl-L-methionine + 3,4-Dihydroxyphenylacetate <=> S-Adenosyl-L-homocysteine + Homovanillate [EC 2.1.1.6]. Catalysed by catechol O-methyltransferase (COMT, TOMT, K00545). Genes: human TOMT, COMT, LRTOMT.
3,4-Dihydroxyphenylacetaldehyde => 3,4-Dihydroxyphenylacetate. Reaction R03302: 3,4-Dihydroxyphenylacetaldehyde + NADP+ + H2O <=> 3,4-Dihydroxyphenylacetate + NADPH + H+ [EC 1.2.1.5]. Catalysed by aldehyde dehydrogenase (NAD(P)+) (ALDH3, K00129). Genes: human ALDH3A1, ALDH1A3, ALDH3B1, ALDH3B2.
Reaction R03673: L-Dopachrome <=> 5,6-Dihydroxyindole-2-carboxylate [EC 5.3.3.12]. Catalysed by dopachrome tautomerase (DCT, K01827); dopachrome tautomerase (DCE, K22203). Genes: human DCT.
5,6-Dihydroxyindole-2-carboxylate => 5,6-Indolequinone-2-carboxylic acid. Reaction R08965: 2 5,6-Dihydroxyindole-2-carboxylate + Oxygen <=> 2 5,6-Indolequinone-2-carboxylic acid + 2 H2O [EC 1.14.18.-]. Catalysed by tyrosinase-related protein 1 (TYRP1, K00506). Genes: human TYRP1.
Reaction R06612: 5,6-Indolequinone-2-carboxylic acid <=> Eumelanin.
L-Dopachrome => 5,6-Dihydroxyindole. Reaction R03674: L-Dopachrome <=> 5,6-Dihydroxyindole + CO2. Non-enzymatic.
5,6-Dihydroxyindole => Indole-5,6-quinone. Reaction R04884: 2 5,6-Dihydroxyindole + Oxygen <=> 2 Indole-5,6-quinone + 2 H2O [EC 1.14.18.1]. Catalysed by tyrosinase (TYR, K00505). Genes: human TYR.
Indole-5,6-quinone => Eumelanin. Reaction R04886: Indole-5,6-quinone + Oxygen <=> Eumelanin + H2O.
Dopaquinone => Cysteinyldopa. Reaction R08848: Dopaquinone + L-Cysteine <=> Cysteinyldopa. Non-enzymatic.
Reaction R08849: Cysteinyldopa <=> Phaeomelanin.
L-Tyrosine <=> Phenol. Reaction R00728: L-Tyrosine + H2O <=> Phenol + Pyruvate + Ammonia [EC 4.1.99.2]. Catalysed by tyrosine phenol-lyase (K01668).
L-Tyrosine => Tyramine. Reaction R00736: L-Tyrosine <=> Tyramine + CO2 [EC 4.1.1.25, 4.1.1.28]. Catalysed by tyrosine decarboxylase (TYDC, K01592); aromatic-L-amino-acid/L-tryptophan decarboxylase (DDC, TDC, K01593); tyrosine decarboxylase / aspartate 1-decarboxylase (mfnA, adc, K18933). Genes: human DDC; Arabidopsis TYRDC, AAS.
Tyramine => 4-Hydroxyphenylacetaldehyde. Reaction R02382: Tyramine + H2O + Oxygen <=> 4-Hydroxyphenylacetaldehyde + Ammonia + Hydrogen peroxide [EC 1.4.3.21, 1.4.3.4, 1.4.9.2, 1.4.3.-]. Catalysed by monoamine oxidase (MAO, aofH, K00274); primary-amine oxidase (AOC3, AOC2, K00276); aralkylamine dehydrogenase light chain (aauA, K13371); aralkylamine dehydrogenase heavy chain (aauB, K13372); tyramine oxidase subunit A (tynA, K25271); tyramine oxidase subunit B (tynB, K25272). Genes: human MAOA, MAOB, AOC2, AOC3; Arabidopsis AT1G31670, AT1G31690, AT1G31710, CuAO1, AT2G42490, AT3G43670, AT4G12290, AO1; E. coli tynA.
4-Hydroxyphenylacetaldehyde <=> 4-Hydroxyphenylacetate. Reaction R02695: 4-Hydroxyphenylacetaldehyde + NAD+ + H2O <=> 4-Hydroxyphenylacetate + NADH + H+ [EC 1.2.1.29, 1.2.1.39, 1.2.1.5, 1.2.1.53]. Catalysed by aldehyde dehydrogenase (NAD(P)+) (ALDH3, K00129); phenylacetaldehyde dehydrogenase (feaB, tynC, K00146). Genes: human ALDH3A1, ALDH1A3, ALDH3B1, ALDH3B2; E. coli feaB.
4-Hydroxyphenylacetate => Homogentisate. Reaction R02514: 4-Hydroxyphenylacetate + Oxygen + NADH + H+ <=> Homogentisate + NAD+ + H2O [EC 1.14.13.18]. Enzyme: 4-hydroxyphenylacetate 1-monooxygenase.
Homogentisate => Gentisate aldehyde. Reaction R02518: Homogentisate + Oxygen + NADPH <=> Gentisate aldehyde + CO2 + NADP+ + H+ + H2O [EC 4.1.1.-].
Gentisate aldehyde => 2,5-Dihydroxybenzoate. Reaction R02655: Gentisate aldehyde + NAD+ + H2O <=> 2,5-Dihydroxybenzoate + NADH + H+ [EC 1.2.1.29]. Enzyme: aryl-aldehyde dehydrogenase.
2,5-Dihydroxybenzoate <=> Hydroquinone. Reaction R02489: 2,5-Dihydroxybenzoate <=> Hydroquinone + CO2 [EC 4.1.1.62]. Enzyme: gentisate decarboxylase.
2,5-Dihydroxybenzoate => Maleylpyruvate. Reaction R02656: 2,5-Dihydroxybenzoate + Oxygen <=> Maleylpyruvate [EC 1.13.11.4]. Catalysed by gentisate 1,2-dioxygenase (K00450).
Reaction R03868: Maleylpyruvate <=> 3-Fumarylpyruvate [EC 5.2.1.2, 5.2.1.4]. Catalysed by maleylpyruvate isomerase (nagL, K01801); maleylpyruvate isomerase (K16163).
3-Fumarylpyruvate => Pyruvate + Fumarate. Reaction R01085: 3-Fumarylpyruvate + H2O <=> Fumarate + Pyruvate [EC 3.7.1.20, 3.7.1.5]. Catalysed by acylpyruvate hydrolase (FAHD1, K01557); acylpyruvate hydrolase (K16164); fumarylpyruvate hydrolase (nagK, K16165). Genes: human FAHD1; budding yeast FMP41; Arabidopsis AT3G16700, AT4G15940.
Maleylpyruvate => Maleic acid + Pyruvate. Reaction R11257: Maleylpyruvate + H2O <=> Maleic acid + Pyruvate [EC 3.7.1.23]. Catalysed by maleylpyruvate hydrolase (hbzF, K20758).
Gentisate aldehyde => 2,5-Dihydroxybenzoate. Reaction R02657: 2,5-Dihydroxybenzoate + Hydrogen peroxide <=> Gentisate aldehyde + Oxygen + H2O [EC 1.2.3.1]. Catalysed by aldehyde oxidase (AOX, K00157). Genes: human AOX1.
Homogentisate => Gentisate aldehyde. Reaction R02520: Homogentisate + Oxygen <=> Gentisate aldehyde + CO2 + H2O [EC 1.13.12.-].
4-Hydroxyphenylacetate => Homogentisate. Reaction R02516: 4-Hydroxyphenylacetate + Oxygen + NADPH + H+ <=> Homogentisate + NADP+ + H2O [EC 1.14.13.18]. Enzyme: 4-hydroxyphenylacetate 1-monooxygenase.
4-Hydroxyphenylacetate => 3,4-Dihydroxyphenylacetate. Reaction R02698: 4-Hydroxyphenylacetate + Oxygen + NADH + H+ <=> 3,4-Dihydroxyphenylacetate + NAD+ + H2O [EC 1.14.14.9]. Catalysed by 4-hydroxyphenylacetate 3-monooxygenase (hpaB, K00483); flavin reductase (NADH) (hpaC, K00484); anthranilate 3-monooxygenase (FAD) / 4-hydroxyphenylacetate 3-monooxygenase (K16901); FAD reductase [NAD(P)H] (K16902); 4-hydroxyphenylacetate 3-hydroxylase, reductase component (C1-hpah, K23470); 4-hydroxyphenylacetate 3-monooxygenase (C2-hpah, K23492).
4-Hydroxyphenylacetate => 4-Hydroxyphenylacetyl-CoA. Reaction R02699: ATP + 4-Hydroxyphenylacetate + CoA <=> AMP + Diphosphate + 4-Hydroxyphenylacetyl-CoA [EC 6.2.1.-].
4-Hydroxyphenylacetyl-CoA => 4-Hydroxyphenylacetylglutamic acid. Reaction R04776: L-Glutamate + 4-Hydroxyphenylacetyl-CoA <=> CoA + 4-Hydroxyphenylacetylglutamic acid [EC 2.3.1.14]. Enzyme: glutamine N-phenylacetyltransferase.
4-Hydroxyphenylacetyl-CoA => p-Hydroxyphenylacetylglycine. Reaction R04777: 4-Hydroxyphenylacetyl-CoA + Glycine <=> p-Hydroxyphenylacetylglycine + CoA [EC 2.3.1.-].
4-Hydroxyphenylacetaldehyde <=> 4-Hydroxyphenylacetate. Reaction R02697: 4-Hydroxyphenylacetaldehyde + NADP+ + H2O <=> 4-Hydroxyphenylacetate + NADPH + H+ [EC 1.2.1.5]. Catalysed by aldehyde dehydrogenase (NAD(P)+) (ALDH3, K00129). Genes: human ALDH3A1, ALDH1A3, ALDH3B1, ALDH3B2.
4-Hydroxyphenylacetaldehyde => 4-Hydroxyphenylethanol. Reaction R04304: 4-Hydroxyphenylethanol + NAD+ <=> 4-Hydroxyphenylacetaldehyde + NADH + H+ [EC 1.1.1.90]. Catalysed by aryl-alcohol dehydrogenase (K00055).
4-Hydroxyphenylethanol => Salidroside. Reaction R05083: 4-Hydroxyphenylethanol + UDP-glucose <=> Salidroside + UDP [EC 2.4.1.-].
Tyramine => N-Methyltyramine. Reaction R02384: S-Adenosyl-L-methionine + Tyramine <=> S-Adenosyl-L-homocysteine + N-Methyltyramine [EC 2.1.1.27]. Enzyme: tyramine N-methyltransferase.
N-Methyltyramine => Hordenine. Reaction R03943: N-Methyltyramine + S-Adenosyl-L-methionine <=> Hordenine + S-Adenosyl-L-homocysteine [EC 2.1.1.-].
L-Tyrosine <=> 4-Coumarate. Reaction R00737: L-Tyrosine <=> 4-Coumarate + Ammonia [EC 4.3.1.23, 4.3.1.25]. Catalysed by tyrosine ammonia-lyase (K10774).
Reaction R00739: L-Tyrosine <=> 3-Amino-3-(4-hydroxyphenyl)propanoate [EC 5.4.3.6]. Enzyme: tyrosine 2,3-aminomutase.
L-Tyrosine => Dopaquinone. Reaction R02078: 3,4-Dihydroxy-L-phenylalanine + L-Tyrosine + Oxygen <=> Dopaquinone + 3,4-Dihydroxy-L-phenylalanine + H2O [EC 1.10.3.1, 1.14.18.1]. Catalysed by polyphenol oxidase (K00422); tyrosinase (TYR, K00505). Genes: human TYR.
L-Tyrosine <=> 3-(4-Hydroxyphenyl)pyruvate. Reaction R09254: L-Tyrosine + Pyruvate <=> 3-(4-Hydroxyphenyl)pyruvate + L-Alanine [EC 2.6.1.58]. Catalysed by aromatic amino acid aminotransferase II (ARO9, K05821). Genes: budding yeast ARO9.
3-(4-Hydroxyphenyl)pyruvate => 4-Hydroxyphenylacetate. Reaction R00042: 2 3-(4-Hydroxyphenyl)pyruvate + Oxygen <=> 2 4-Hydroxyphenylacetate + 2 CO2 [EC 1.2.3.13]. Enzyme: 4-hydroxyphenylpyruvate oxidase.
3-(4-Hydroxyphenyl)pyruvate => 4-Hydroxyphenylacetaldehyde. Reaction R03341: 3-(4-Hydroxyphenyl)pyruvate <=> 4-Hydroxyphenylacetaldehyde + CO2 [EC 4.1.1.80]. Enzyme: 4-hydroxyphenylpyruvate decarboxylase.
Reaction R03342: 3-(4-Hydroxyphenyl)pyruvate <=> 2-Hydroxy-3-(4-hydroxyphenyl)propenoate [EC 5.3.2.1]. Catalysed by phenylpyruvate tautomerase (MIF, K07253). Genes: human MIF; Arabidopsis AT5G57170.
3-(4-Hydroxyphenyl)pyruvate => Atromentin. Reaction R13505: 2 ATP + 2 3-(4-Hydroxyphenyl)pyruvate <=> 2 AMP + 2 Diphosphate + Atromentin [EC 6.4.1.10]. Catalysed by atromentin synthase (atrA, greA, K28347).
L-Tyrosine <=> 3-(4-Hydroxyphenyl)pyruvate. Reaction R09830: L-Tyrosine + H2O + NAD+ <=> 3-(4-Hydroxyphenyl)pyruvate + Ammonia + NADH + H+ [EC 1.4.1.20]. Catalysed by phenylalanine dehydrogenase (pdh, K00270).
L-Tyrosine => 4-Hydroxyphenylacetaldehyde. Reaction R11917: L-Tyrosine + Oxygen + H2O <=> 4-Hydroxyphenylacetaldehyde + CO2 + Ammonia + Hydrogen peroxide [EC 4.1.1.108]. Catalysed by 4-hydroxyphenylacetaldehyde synthase (TYRDC-2, K22327).
L-Tyrosine => 3,4-Dihydroxy-L-phenylalanine. Reaction R12611: L-Tyrosine + Hydrogen peroxide <=> 3,4-Dihydroxy-L-phenylalanine + H2O [EC 1.11.2.6]. Catalysed by L-tyrosine peroxygenase (lmbB2, K24287).
2-Hydroxy-5-carboxymethylmuconate semialdehyde <=> 5-Carboxymethyl-2-hydroxymuconate. Reaction R04419: 2-Hydroxy-5-carboxymethylmuconate semialdehyde + NADP+ + H2O <=> 5-Carboxymethyl-2-hydroxymuconate + NADPH + H+ [EC 1.1.1.312]. Catalysed by 2-hydroxy-4-carboxymuconate semialdehyde hemiacetal dehydrogenase (ligC, K10219).
2-Hydroxyhepta-2,4-dienedioate => 2,4-Dihydroxyhept-2-enedioate. Reaction R06897: 2-Hydroxyhepta-2,4-dienedioate + H2O <=> 2,4-Dihydroxyhept-2-enedioate [EC 4.2.1.-]. Catalysed by 2-oxo-hept-3-ene-1,7-dioate hydratase (hpaH, K02509).
2,4-Dihydroxyhept-2-enedioate => Succinate semialdehyde. Reaction R01647: Succinate semialdehyde + Pyruvate <=> 2,4-Dihydroxyhept-2-enedioate [EC 4.1.2.52]. Catalysed by 4-hydroxy-2-oxoheptanedioate aldolase (hpaI, hpcH, K02510).
Succinate semialdehyde => Succinate. Reaction R00713: Succinate semialdehyde + NAD+ + H2O <=> Succinate + NADH + H+ [EC 1.2.1.16, 1.2.1.24]. Catalysed by succinate-semialdehyde dehydrogenase / glutarate-semialdehyde dehydrogenase (gabD, K00135). Genes: budding yeast UGA2; E. coli gabD.
Succinate semialdehyde => Succinate. Reaction R00714: Succinate semialdehyde + NADP+ + H2O <=> Succinate + NADPH + H+ [EC 1.2.1.16, 1.2.1.79]. Catalysed by succinate-semialdehyde dehydrogenase / glutarate-semialdehyde dehydrogenase (gabD, K00135). Genes: budding yeast UGA2; E. coli gabD.
2-Oxohept-3-enedioate => 2,4-Dihydroxyhept-2-enedioate. Reaction R04132: 2-Oxohept-3-enedioate + H2O <=> 2,4-Dihydroxyhept-2-enedioate [EC 4.2.1.-]. Catalysed by 2-oxo-hept-3-ene-1,7-dioate hydratase (hpaH, K02509).
Dopamine => 3,4-Dihydroxyphenylacetaldehyde. Reaction R04300: Dopamine + H2O + Oxygen <=> 3,4-Dihydroxyphenylacetaldehyde + Ammonia + Hydrogen peroxide [EC 1.4.3.21, 1.4.3.4, 1.4.9.2, 1.4.3.-]. Catalysed by monoamine oxidase (MAO, aofH, K00274); primary-amine oxidase (AOC3, AOC2, K00276); aralkylamine dehydrogenase light chain (aauA, K13371); aralkylamine dehydrogenase heavy chain (aauB, K13372); tyramine oxidase subunit A (tynA, K25271); tyramine oxidase subunit B (tynB, K25272). Genes: human MAOA, MAOB, AOC2, AOC3; Arabidopsis AT1G31670, AT1G31690, AT1G31710, CuAO1, AT2G42490, AT3G43670, AT4G12290, AO1; E. coli tynA.
Dopamine => 3-Methoxytyramine. Reaction R04301: S-Adenosyl-L-methionine + Dopamine <=> S-Adenosyl-L-homocysteine + 3-Methoxytyramine [EC 2.1.1.6]. Catalysed by catechol O-methyltransferase (COMT, TOMT, K00545). Genes: human TOMT, COMT, LRTOMT.
3-Methoxytyramine => 3-Methoxy-4-hydroxyphenylacetaldehyde. Reaction R04890: 3-Methoxytyramine + H2O + Oxygen <=> 3-Methoxy-4-hydroxyphenylacetaldehyde + Hydrogen peroxide + Ammonia [EC 1.4.3.4]. Catalysed by monoamine oxidase (MAO, aofH, K00274). Genes: human MAOA, MAOB.
3-Methoxy-4-hydroxyphenylacetaldehyde => Homovanillate. Reaction R04888: 3-Methoxy-4-hydroxyphenylacetaldehyde + NAD+ + H2O <=> Homovanillate + NADH + H+ [EC 1.2.1.5]. Catalysed by aldehyde dehydrogenase (NAD(P)+) (ALDH3, K00129). Genes: human ALDH3A1, ALDH1A3, ALDH3B1, ALDH3B2.
3-Methoxy-4-hydroxyphenylacetaldehyde => Homovanillate. Reaction R04889: 3-Methoxy-4-hydroxyphenylacetaldehyde + NADP+ + H2O <=> Homovanillate + NADPH + H+ [EC 1.2.1.5]. Catalysed by aldehyde dehydrogenase (NAD(P)+) (ALDH3, K00129). Genes: human ALDH3A1, ALDH1A3, ALDH3B1, ALDH3B2.
L-Noradrenaline => 3,4-Dihydroxymandelaldehyde. Reaction R02532: L-Noradrenaline + H2O + Oxygen <=> 3,4-Dihydroxymandelaldehyde + Ammonia + Hydrogen peroxide [EC 1.4.3.4]. Catalysed by monoamine oxidase (MAO, aofH, K00274). Genes: human MAOA, MAOB.
3,4-Dihydroxymandelaldehyde <=> 3,4-Dihydroxymandelate. Reaction R04882: 3,4-Dihydroxymandelaldehyde + NAD+ + H2O <=> 3,4-Dihydroxymandelate + NADH + H+ [EC 1.2.1.5]. Catalysed by aldehyde dehydrogenase (NAD(P)+) (ALDH3, K00129). Genes: human ALDH3A1, ALDH1A3, ALDH3B1, ALDH3B2.
3,4-Dihydroxymandelate <=> 3-Methoxy-4-hydroxymandelate. Reaction R04887: S-Adenosyl-L-methionine + 3,4-Dihydroxymandelate <=> S-Adenosyl-L-homocysteine + 3-Methoxy-4-hydroxymandelate [EC 2.1.1.6]. Catalysed by catechol O-methyltransferase (COMT, TOMT, K00545). Genes: human TOMT, COMT, LRTOMT.
3,4-Dihydroxymandelaldehyde <=> 3,4-Dihydroxymandelate. Reaction R04883: 3,4-Dihydroxymandelaldehyde + NADP+ + H2O <=> 3,4-Dihydroxymandelate + NADPH + H+ [EC 1.2.1.5]. Catalysed by aldehyde dehydrogenase (NAD(P)+) (ALDH3, K00129). Genes: human ALDH3A1, ALDH1A3, ALDH3B1, ALDH3B2.
L-Noradrenaline => L-Normetanephrine. Reaction R02534: S-Adenosyl-L-methionine + L-Noradrenaline <=> S-Adenosyl-L-homocysteine + L-Normetanephrine [EC 2.1.1.6]. Catalysed by catechol O-methyltransferase (COMT, TOMT, K00545). Genes: human TOMT, COMT, LRTOMT.
L-Normetanephrine => 3-Methoxy-4-hydroxyphenylglycolaldehyde. Reaction R04893: L-Normetanephrine + H2O + Oxygen <=> 3-Methoxy-4-hydroxyphenylglycolaldehyde + Ammonia + Hydrogen peroxide [EC 1.4.3.4]. Catalysed by monoamine oxidase (MAO, aofH, K00274). Genes: human MAOA, MAOB.
3-Methoxy-4-hydroxyphenylglycolaldehyde => 3-Methoxy-4-hydroxymandelate. Reaction R04891: 3-Methoxy-4-hydroxyphenylglycolaldehyde + NAD+ + H2O <=> 3-Methoxy-4-hydroxymandelate + NADH + H+ [EC 1.2.1.5]. Catalysed by aldehyde dehydrogenase (NAD(P)+) (ALDH3, K00129). Genes: human ALDH3A1, ALDH1A3, ALDH3B1, ALDH3B2.
3-Methoxy-4-hydroxyphenylglycolaldehyde => 3-Methoxy-4-hydroxymandelate. Reaction R04892: 3-Methoxy-4-hydroxyphenylglycolaldehyde + NADP+ + H2O <=> 3-Methoxy-4-hydroxymandelate + NADPH + H+ [EC 1.2.1.5]. Catalysed by aldehyde dehydrogenase (NAD(P)+) (ALDH3, K00129). Genes: human ALDH3A1, ALDH1A3, ALDH3B1, ALDH3B2.
L-Adrenaline => 3,4-Dihydroxymandelaldehyde. Reaction R02919: L-Adrenaline + H2O + Oxygen <=> 3,4-Dihydroxymandelaldehyde + Methylamine + Hydrogen peroxide [EC 1.4.3.4]. Catalysed by monoamine oxidase (MAO, aofH, K00274). Genes: human MAOA, MAOB.
L-Adrenaline => L-Metanephrine. Reaction R02920: S-Adenosyl-L-methionine + L-Adrenaline <=> S-Adenosyl-L-homocysteine + L-Metanephrine [EC 2.1.1.6]. Catalysed by catechol O-methyltransferase (COMT, TOMT, K00545). Genes: human TOMT, COMT, LRTOMT.
L-Metanephrine => 3-Methoxy-4-hydroxyphenylglycolaldehyde. Reaction R04894: L-Metanephrine + H2O + Oxygen <=> 3-Methoxy-4-hydroxyphenylglycolaldehyde + Hydrogen peroxide + Methylamine [EC 1.4.3.4]. Catalysed by monoamine oxidase (MAO, aofH, K00274). Genes: human MAOA, MAOB.
3-Hydroxyphenylacetate => 3,4-Dihydroxyphenylacetate. Reaction R03299: 3-Hydroxyphenylacetate + Oxygen + NADH + H+ <=> 3,4-Dihydroxyphenylacetate + NAD+ + H2O [EC 1.14.14.9]. Catalysed by 4-hydroxyphenylacetate 3-monooxygenase (hpaB, K00483); flavin reductase (NADH) (hpaC, K00484); anthranilate 3-monooxygenase (FAD) / 4-hydroxyphenylacetate 3-monooxygenase (K16901); FAD reductase [NAD(P)H] (K16902).
4-Chlorophenylacetate => 3,4-Dihydroxyphenylacetate. Reaction R03306: 4-Chlorophenylacetate + Oxygen + NADH + H+ <=> 3,4-Dihydroxyphenylacetate + Hydrochloric acid + NAD+ [EC 1.14.12.9]. Enzyme: 4-chlorophenylacetate 3,4-dioxygenase.
(R)-3-(4-Hydroxyphenyl)lactate <=> 3-(4-Hydroxyphenyl)pyruvate. Reaction R03337: (R)-3-(4-Hydroxyphenyl)lactate + NAD+ <=> 3-(4-Hydroxyphenyl)pyruvate + NADH + H+ [EC 1.1.1.110, 1.1.1.237]. Catalysed by hydroxycarboxylate dehydrogenase B (hcxB, K13574); hydroxyphenylpyruvate reductase (HPPR, K18606); aromatic 2-oxoacid reductase (fldH, K23109). Genes: E. coli hcxB.
(R)-3-(4-Hydroxyphenyl)lactate <=> 3-(4-Hydroxyphenyl)pyruvate. Reaction R03339: (R)-3-(4-Hydroxyphenyl)lactate + NADP+ <=> 3-(4-Hydroxyphenyl)pyruvate + NADPH + H+ [EC 1.1.1.237]. Catalysed by hydroxycarboxylate dehydrogenase B (hcxB, K13574); hydroxyphenylpyruvate reductase (HPPR, K18606). Genes: E. coli hcxB.
3,4-Dihydroxyphenylethyleneglycol <=> 3,4-Dihydroxymandelaldehyde. Reaction R04880: 3,4-Dihydroxyphenylethyleneglycol + NAD+ <=> 3,4-Dihydroxymandelaldehyde + NADH + H+ [EC 1.1.1.1]. Catalysed by alcohol dehydrogenase (ADH, K00001); S-(hydroxymethyl)glutathione dehydrogenase / alcohol dehydrogenase (frmA, ADH5, K00121); acetaldehyde dehydrogenase / alcohol dehydrogenase (adhE, K04072); alcohol dehydrogenase 1/7 (ADH1_7, K13951); alcohol dehydrogenase 6 (ADH6, K13952); alcohol dehydrogenase, propanol-preferring (adhP, K13953); alcohol dehydrogenase (yiaY, K13954); alcohol dehydrogenase 4 (ADH4, K13980); alcohol dehydrogenase class-P (ADH1, K18857). Genes: human ADH5, ADH1A, ADH1B, ADH1C, ADH7, ADH6, ADH4; budding yeast SFA1, ADH5, ADH3, ADH2, ADH1, ADH4; Arabidopsis AT1G32780, AT1G64710, AT5G24760, AT1G22430, AT1G22440, AT4G22110, AT5G42250, HOT5, ADH1; E. coli frmA, adhE, adhP, yiaY.
3,4-Dihydroxyphenylethyleneglycol => 3-Methoxy-4-hydroxyphenylethyleneglycol. Reaction R04881: S-Adenosyl-L-methionine + 3,4-Dihydroxyphenylethyleneglycol <=> S-Adenosyl-L-homocysteine + 3-Methoxy-4-hydroxyphenylethyleneglycol [EC 2.1.1.6]. Catalysed by catechol O-methyltransferase (COMT, TOMT, K00545). Genes: human TOMT, COMT, LRTOMT.

Other orthologs on the map
tyrosine decarboxylase (TDC-1, K22329) [EC 4.1.1.25]
tyrosine decarboxylase (tyrDC, K22330) [EC 4.1.1.25]

Modules
Thyroid hormone biosynthesis, tyrosine => triiodothyronine/thyroxine (M00043)
Catecholamine biosynthesis, tyrosine => dopamine => noradrenaline => adrenaline (M00042)
Tyrosine degradation, tyrosine => homogentisate (M00044)
Homoprotocatechuate degradation, homoprotocatechuate => 2-oxohept-3-enedioate (M00533)

Network elements (human)
Tyrosine degradation (N00708)
Iodide organification/coupling reactions (N00803)
Dopamine metabolism (N01530)
Adrenaline metabolism (N01550)
Eumelanin biosynthesis (N01552)
Dopamine metabolism in astrocyte (N01918)
Dopamine/Adrenaline metabolism in presynaptic neuron (N01919)

Related pathways
Citrate cycle (TCA cycle) (map00020)
Phenylalanine metabolism (map00360)
Phenylalanine, tyrosine and tryptophan biosynthesis (map00400)
Pyruvate metabolism (map00620)
Dioxin degradation (map00621)
Butanoate metabolism (map00650)
Phenylpropanoid biosynthesis (map00940)
Isoquinoline alkaloid biosynthesis (map00950)

Cross-references
GO: 0006570

References
Prieto MA et al. Molecular characterization of the 4-hydroxyphenylacetate catabolic pathway of Escherichia coli W: engineering a mobile aromatic degradative cluster. J Bacteriol 178:111-20 (1996) PMID:8550403
Sparnins VL and Dagley S. Alternative routes of aromatic catabolism in Pseudomonas acidovorans and Pseudomonas putida: gallic acid as a substrate and inhibitor of dioxygenases. J Bacteriol 124:1374-81 (1975) PMID:1194238
Ito S and Wakamatsu K. Chemistry of mixed melanogenesis--pivotal roles of dopaquinone. Photochem Photobiol 84:582-92 (2008) doi:10.1111/j.1751-1097.2007.00238.x
Olivares C et al. The 5,6-dihydroxyindole-2-carboxylic acid (DHICA) oxidase activity of human tyrosinase. Biochem J 354:131-9 (2001) doi:10.1042/bj3540131
PubMed ids linked to this entry: 11171088, 1194238, 18435614, 8550403
